Reduced Expression of Inflammatory Genes in Deceased Donor Kidneys Undergoing Pulsatile Pump Preservation
Reduced Expression of Inflammatory Genes in Deceased Donor Kidneys Undergoing Pulsatile Pump Preservation. Valeria R. Mas, et al. PLoS One. 2012;7(4):e35526. PMC3335841, F3

One-hundred and two differentially expressed probe sets were identified from the analysis of ECD kidneys preserved using PPP vs. CSP. From the gene list, the scoring network functions included inflammatory response and cell death (score 25) when using Pathway Analysis software.

Automatic matches of the figure's words to Homo sapiens gene names (unchecked): CPNE1, BACE2, ARRB2, MYLIP, GGA2, HAMP, HGS, ITM2C, SORL1, BMP2, APP, M6PR, ATP6V1A, ATP9B, IL2, CD244, POLD2, ICOSLG, TIAL1, POLD3, OGG1, RRAGD, PAPPA, SMAD9
